MIBiG BGC0001816: valactamide A

Organism: Shuttle vector AtFAC9J20 (NCBI taxon 1955450)
Biosynthetic class: NRPS, Type I; PKS
Locus: KX449366.1
Annotation: completeness unknown, quality questionable.

Compounds
- valactamide A: C30H54N2O4, 506.4084 Da; SMILES CCC(C)[C@H]1C(=O)OC(CCC(CC(CC(CC(/C=C(/C(=O)N[C@H](C(=O)N1)C(C)C)\C)C)C)C)C)C; database ids pubchem:126963414

Assembly line
Modules named Unk have no recorded position, so they may be out of order or listed twice.
Module Unk01 on lptA (NRPS type1): adenylation selecting valine [Structure-based inference; Sequence-based prediction]
Module Unk02 on lptA (NRPS type1): adenylation selecting isoleucine [Structure-based inference; Sequence-based prediction]

Genes, in cluster order
- AQM58276.1: hypothetical protein. predicted role: biosynthetic; domain order AMP-binding - PP-binding - Thioesterase
- AQM58277.1: hypothetical protein
- AQM58278.1: hypothetical protein
- AQM58279.1: hypothetical protein
- sttB (AQM58280.1): cytochrome P450. predicted role: biosynthetic, additional; domains p450
- sttA (AQM58281.1): isoprenoid synthase. predicted role: biosynthetic, additional
- AQM58282.1: hypothetical protein
- AQM58283.1: hypothetical protein
- AQM58284.1: hypothetical protein
- lptB (AQM58285.1): polyketide synthase. predicted role: biosynthetic; domain order PKS_KS(Iterative-KS) - PKS_AT - PKS_DH - cMT - PKS_ER - PKS_KR - PKS_PP
- lptA (AQM58286.1): non-ribosomal peptide synthase. predicted role: biosynthetic; domain order Condensation_DCL - AMP-binding - PCP - Condensation_DCL - AMP-binding - PCP - Condensation_DCL
- benZ (AQM58287.1): non-ribosomal peptide synthase. predicted role: biosynthetic; domain order AMP-binding - PCP - Condensation_DCL - AMP-binding - PP-binding - Condensation_DCL
- benY (AQM58288.1): non-ribosomal peptide synthase. predicted role: biosynthetic; domain order AMP-binding - PCP - Condensation_DCL
- benX (AQM58289.1): N-methyltransferase
- cat (AQM58290.1): chloramphenicol acetyltransferase. predicted role: resistance
- pyrG (AQM58291.1): orotidine 5'-phosphate decarboxylase

References: PMID 28604695